Polypeptide chain elongation in Pseudomonas syringae pv. syringae (strain B728a)

Class: Protein biosynthesis

Member: Elongation factor P, gene efp (Psyr_3628), UniProt Q4ZQB2
  Location: Cytoplasm
  Function: Involved in peptide bond synthesis. Stimulates efficient translation and peptide-bond synthesis on native or reconstituted 70S ribosomes in vitro. Probably functions indirectly by altering the affinity of the ribosome for aminoacyl-tRNA, thus increasing their reactivity as acceptors for peptidyl transferase.
  Evidence for the pathway: by sequence model
